SULT6B1 (Homo sapiens): relations recorded in Comparative Toxicogenomics Database

SULT6B1 is affected by Arsenic [PMID 25304211]; aflatoxin B1 [PMID 27153756]; benzo[a]pyrene [PMID 27901495]; bisphenol A [PMID 24214726, 25181051, 34947998].